Organism: Homo sapiens
Source: CollecTRI2
Regulator class: candidate transcription cofactor
Content: signed links from curated resources and from text mining of abstracts (ExTRI2); counts in brackets are statements of an increase or a decrease

Activated targets (8):
- LIF (LIF interleukin 6 family cytokine): ExTRI2; PMID 30955395
- MYC (MYC proto-oncogene, bHLH transcription factor): ExTRI2; PMID 19766132
- NOS3 (nitric oxide synthase 3): ExTRI2; PMID 32920065, 27845713
- TP53 (tumor protein p53): ExTRI2 (2 up, 0 down); PMID 16177213
- PLA2G1B (phospholipase A2 group IB): ExTRI2; PMID 24019484
- BGLAP (bone gamma-carboxyglutamate protein): ExTRI2; PMID 30128868
- SLC17A5 (solute carrier family 17 member 5): ExTRI2; PMID 27725412
- CCL2 (C-C motif chemokine ligand 2): ExTRI2; PMID 19625220

Repressed targets (13):
- CRP (C-reactive protein): ExTRI2; PMID 21516340, 21706313, 29439678, 20078877, 20926035
- MMP2 (matrix metallopeptidase 2): ExTRI2; PMID 37095957
- TPMT (thiopurine S-methyltransferase): ExTRI2; PMID 19748501, 18987660
- AMH (anti-Mullerian hormone): ExTRI2 (2 up, 2 down); PMID 34369004, 25278626, 28627828, 21481373
- TET2 (tet methylcytosine dioxygenase 2): ExTRI2; PMID 33411826
- CDKN2A (cyclin dependent kinase inhibitor 2A): ExTRI2 (1 up, 1 down); PMID 9625844, 28353639, 19082889, 16646054
- NPPB (natriuretic peptide B): ExTRI2 (0 up, 2 down); PMID 28425437, 16958597
- ADIPOQ (adiponectin, C1Q and collagen domain containing): ExTRI2 (1 up, 2 down); PMID 21360915, 20580032
- MLH1 (mutL homolog 1): ExTRI2; PMID 18486501
- TNF (tumor necrosis factor): ExTRI2; PMID 32019154
- TYMS (thymidylate synthetase): ExTRI2; PMID 14734703, 16187112
- MECP2 (methyl-CpG binding protein 2): ExTRI2; PMID 33411826
- FOLR1 (folate receptor alpha): ExTRI2; PMID 9099956

Targets with no sign in the literature, given a positive sign by the database's default rules (36):
- ABL1 (ABL proto-oncogene 1, non-receptor tyrosine kinase): ExTRI2; PMID 15569990
- ACHE (acetylcholinesterase (Yt blood group)): ExTRI2; PMID 16375580
- AGTRAP (angiotensin II receptor associated protein): ExTRI2; PMID 28425437
- AHRR (aryl hydrocarbon receptor repressor): ExTRI2; PMID 28436623
- AKR1C3 (aldo-keto reductase family 1 member C3): ExTRI2; PMID 18339682
- ALB (albumin): ExTRI2; PMID 11531629
- AOPEP (aminopeptidase O (putative)): ExTRI2; PMID 30900398
- APOA1 (apolipoprotein A1): ExTRI2; PMID 23697869
- BCL2 (BCL2 apoptosis regulator): ExTRI2; PMID 21128871
- BCL3 (BCL3 transcription coactivator): ExTRI2; PMID 15054400
- BECN1 (beclin 1): ExTRI2; PMID 30955395
- BRCA2 (BRCA2 DNA repair associated): ExTRI2; PMID 22901131, 33443393
- CBS (cystathionine beta-synthase): ExTRI2; PMID 12400059
- CEACAM3 (CEA cell adhesion molecule 3): ExTRI2; PMID 34522719
- CLCN6 (Cl-/H+ antiporter 6): ExTRI2; PMID 28425437
- COMT (catechol-O-methyltransferase): ExTRI2; PMID 31054523
- DACT1 (dishevelled binding antagonist of beta catenin 1): ExTRI2; PMID 23244112
- DACT2 (dishevelled binding antagonist of beta catenin 2): ExTRI2; PMID 31531376
- DBP (D-box binding PAR bZIP transcription factor): ExTRI2; PMID 16955529, 29042595
- ERBB2 (erb-b2 receptor tyrosine kinase 2): ExTRI2; PMID 21475826
- F5 (coagulation factor V): ExTRI2; PMID 10680647
- FOXP3 (forkhead box P3): ExTRI2; PMID 27149557
- GC (GC vitamin D binding protein): ExTRI2; PMID 29042595
- IGF1 (insulin like growth factor 1): ExTRI2; PMID 30955395
- IGF2 (insulin like growth factor 2): ExTRI2; PMID 23554734
- KLK3 (kallikrein related peptidase 3): ExTRI2; PMID 22296369
- MGMT (O-6-methylguanine-DNA methyltransferase): ExTRI2; PMID 19079989, 28353639, 15589597, 24301776, 17301267
- MIR34B (microRNA 34b): ExTRI2; PMID 34045473
- NPPA (natriuretic peptide A): ExTRI2; PMID 28425437
- PLK1 (polo like kinase 1): ExTRI2; PMID 28820331
- SHMT1 (serine hydroxymethyltransferase 1): ExTRI2; PMID 28400561
- SLC6A4 (solute carrier family 6 member 4): ExTRI2; PMID 20808944
- TGFA (transforming growth factor alpha): ExTRI2; PMID 15054400
- TIMP3 (TIMP metallopeptidase inhibitor 3): ExTRI2; PMID 18202788
- WIF1 (Wnt inhibitory factor 1): ExTRI2; PMID 32607254
- ZNF184 (zinc finger protein 184): ExTRI2; PMID 29084233

Regulator: MTHFR (methylenetetrahydrofolate reductase)
